YHI9 (SGD:S000001071)
GO-CAM causal activity model. Organism: Saccharomyces cerevisiae S288C.

Annotated activities:
- YHI9 acts in endoplasmic reticulum unfolded protein response [PMID 16582425]
- YHI9 has no recorded molecular function [GO_REF:0000015]
Other statements:
- YHI9 (located in chromatin) [PMID 31323700]